Operon: intA
Organism: Escherichia coli K-12 MG1655
Source: RegulonDB 14.5
Location: 2756159-2757400, forward strand
Promoter sequences: the transcription start is the capital letter

Genes in order:
1. intA (b2622): CP4-57 prophage; integrase IntA

Transcription units:
- intA; activated by AlpA. Weak evidence.
